A biotransformation pathway from the EAWAG-BBD package
Branched chain surfactants were some of the first used and manufactured. They were chosen over their linear counterparts due to increased solubility. However, the very slow biodegradation of branched chain surfactants lead to their ultimate replacement with the linear counterparts. The branched species are still used in some Latin American countries however, due to its low cost. While human toxicity of branched dodecylbenzene sulfonate (BCDS) is not significant, its environmental buildup does pose a serious problem. The mechanism for degradation of BCDS is not well documented or investigated. The degradation was studied using a Pseudomonas aeruginosa strain and found to begin with the desulfonation of the surfactant. The process is then believed to undergo side-chain oxidation and leads eventually to the product 3,4-dihydroxybenzoic acid ([http://www.ncbi.nlm.nih.gov/pubmed/10427075|Campos-Garcia et al., 1999]). The steps surrounding the side-chain oxidation have not yet been elucidated.

Pathway: Branched Chain Dodecylbenzene Sulfonate (enviPath, EAWAG-BBD).